conserved hypothetical protein (PA3465); also called yfiS

Organism: Pseudomonas aeruginosa PAO1
Location: Cytoplasmic Membrane